MNXR192409: arsenite transp or ter via unip or t

Reaction: arsenite (MNXM739272) [side 1] = arsenite (MNXM739272) [side 2]
Mass and charge balanced. Transport between compartments.
Compounds:
- arsenite (MNXM739272; chebi:29242), H2AsO3, charge -1, SMILES [H]O[As]([O-])O[H]

The same reaction in each source database:
- Rhea 81347: arsenite(in) = arsenite(out)
- ModelSEED rxn05507 (arsenite transp or ter via unip or t; ARSt1; TRANS-RXNBWI-115495.ce; arsenite transport via diffusion; arsenite transporter via uniport): Arsenite [inside] = Arsenite [outside]
- ModelSEED rxn08164 (arsenite transport via diffusion (extracellular to periplasm); ASO3tex; TRANS-RXNBWI-115495.ce; arsenite transp or ter via unip or t; arsenite transport via diffusion; arsenite transporter via uniport): Arsenite [inside] = Arsenite [outside]
- ModelSEED rxn29782 (TRANS-RXNBWI-115495.ce; arsenite transp or ter via unip or t; arsenite transport via diffusion; arsenite transporter via uniport): Arsenite [outside] = Arsenite [inside]
